MNXR115180: asparagine--oxo-acid transaminase

Reaction: a proteinogenic amino acid + 2-oxosuccinamate = L-asparagine + a 2-oxo acid
Not balanced or not checked.
EC numbers: 2.6.1.14 (asparagine--oxo-acid transaminase)

The same reaction in each source database:
- MetaCyc 2.6.1.14-RXN: L-asparagine + a 2-oxo carboxylate <=> 2-oxosuccinamate + a proteinogenic amino acid
